Regulon: HrcA regulon
Organism: Clostridium novyi NT
Source: RegPrecise 3
Regulator type: Transcription factor
Regulation mode: repressor
Size: 6 genes in 2 operons
Method: comparative genomics reconstruction; positions are relative to the first gene's start codon
Biological process: Heat shock response
Effector: Heat shock
Regulator family: HrcA
Regulator locus tag: NT01CX_0059
Regulog: HrcA - Clostridia-1

Regulated operons:
Operon groES-groEL
  Site: TTAGCACTCGATGTTATTGAGTGCTAA at -82 (score 7.9)
  groES (NT01CX_0463): Heat shock protein 60 family co-chaperone GroES
  groEL (NT01CX_0462): Heat shock protein 60 family chaperone GroEL
Operon hrcA-grpE-dnaK-dnaJ
  Site: TTAGCACTCAACTAAAACGAGTGCTAA at -49 (score 7.5)
  hrcA (NT01CX_0059): Heat-inducible transcription repressor HrcA
  grpE (NT01CX_0058): Heat shock protein GrpE
  dnaK (NT01CX_0057): Chaperone protein DnaK
  dnaJ (NT01CX_0056): Chaperone protein DnaJ
